An enzyme

Reaction
* GTP + molybdenum cofactor = diphosphate + guanylyl molybdenum cofactor

Reactions in KEGG
* Molybdoenzyme molybdenum cofactor + GTP <=> Guanylyl molybdenum cofactor + Diphosphate (R11581)

Substrates
* GTP; molybdenum cofactor

Products
* diphosphate; guanylyl molybdenum cofactor

Pathways
* Folate biosynthesis (map00790)
* Metabolic pathways (map01100)

This enzyme is molybdenum cofactor guanylyltransferase.
EC 2.7.7.77
Class: Transferases > Transferring phosphorus-containing groups > Nucleotidyltransferases
Systematic name: GTP:molybdenum cofactor guanylyltransferase
Also called: MobA; MoCo guanylyltransferase

Comment
* Catalyses the guanylation of the molybdenum cofactor. This modification occurs only in prokaryotes.

Orthologs
* molybdopterin-guanine dinucleotide biosynthesis protein (mobAB, K13818)
* molybdenum cofactor guanylyltransferase (mobA, K03752): E. coli mobA

History
* EC 2.7.7.77 created 2011

References
* Lake MW et al. The crystal structure of the Escherichia coli MobA protein provides insight into molybdopterin guanine dinucleotide biosynthesis. J Biol Chem 275:40211-7 (2000) PMID:10978347
* Temple CA and Rajagopalan KV. Mechanism of assembly of the Bis(Molybdopterin guanine dinucleotide)molybdenum cofactor in Rhodobacter sphaeroides dimethyl sulfoxide reductase. J Biol Chem 275:40202-10 (2000) PMID:10978348
* Guse A et al. Biochemical and structural analysis of the molybdenum cofactor biosynthesis protein MobA. J Biol Chem 278:25302-7 (2003) PMID:12719427
